LTBR (lymphotoxin beta receptor (TNFR superfamily, member 3))
Signalling relations curated in SPIKE. Organism: Homo sapiens.

Upstream: TNFSF14 activates (+) LTBR by physical interaction [Zhai 1998, PMID 9739048]
Upstream: LTB activates (+) LTBR by physical interaction [Dejardin 2002, PMID 12387745]
Downstream: LTBR activates (+) MAP3K14 [Dejardin 2002, PMID 12387745]
Interacts with: ITGAL [PMID 14681455]; ITGAD [PMID 14681455]; ITGAM [PMID 14681455]; TRAF2 (IP) [PMID 16713569]; ITGAX [PMID 14681455]